serA
Bacillus subtilis 168, DBTBS 4.1

Genes
Genes Synonyms Direction Genome position Function COG ID
serA
+ 2411086..2412663 COG0111HE

Operon evidence: Northern blotting (1.6 kb transcript); upstream and downstream genes are on the opposite strand
Reference: Azevedo V, et al. (1993), Genbank L47648

Promoters

No Data

Terminator

Terminator sequence Absolute position Position from stop codon Free energy [kcal/mol] Downstream of
AAAAACTCAAGCTATATAGCTTGAGTTTTTTTATTGTTCT
     >>>>>>>>    <<<<<<<<
2412673..2412692
10..29
-12.6
serA
